Reaction: 1-4,7,10,13,16,19-docosahexaenoyl-2-5,8,11,14,17-eicosapentaenoyl-sn-glycerol-3-phosphate + ethanolamine = Phosphatidylethanolamine(22:6(4Z,7Z,10Z,13Z,16Z,19Z)/20:5(5Z,8Z,11Z,14Z,17Z)) + H2O
Not balanced or not checked.
Compounds:
- 1-4,7,10,13,16,19-docosahexaenoyl-2-5,8,11,14,17-eicosapentaenoyl-sn-glycerol-3-phosphate (MNXM1093592; biggM:pa226n3205n3)
- ethanolamine (MNXM218; chebi:57603), C2H8NO, charge 1, SMILES [NH3+]CCO
- Phosphatidylethanolamine(22:6(4Z,7Z,10Z,13Z,16Z,19Z)/20:5(5Z,8Z,11Z,14Z,17Z)) (MNXM1093920; biggM:pe226n3205n3)
- H2O (WATER; mnx:WATER), H2O, charge 0, SMILES [H]O[H]

The same reaction in each source database:
- BiGG: Ethanolamine + H+ + 1-4,7,10,13,16,19-docosahexaenoyl-2-5,8,11,14,17-eicosapentaenoyl-sn-glycerol-3-phosphate = H2O H2O + Phosphatidylethanolamine(22:6(4Z,7Z,10Z,13Z,16Z,19Z)/20:5(5Z,8Z,11Z,14Z,17Z))

Names: Phospholipase D (22:6(4Z,7Z,10Z,13Z,16Z,19Z)/20:5(5Z,8Z,11Z,14Z,17Z)) (phosphatidylethanolamine)

Source identifiers: BiGG PLDPE_DHA_EPA_c
MetaNetX MNXR162183
